# AT1G67560, lipoxygenase 6 (Arabidopsis thaliana)

Lipid-related gene in the LIPID MAPS Proteome Database (LMP010557). Gene ID 843077. UniProt Q9CAG3.

Synonyms: F12B7.11; F12B7_11
EC Number: 1.13.11.12
Catalytic Activity: Alpha-linolenate + O(2) = (9Z,11E,13S,15Z)-13- hydroperoxyoctadeca-9,11,15-trienoate.
Catalytic Activity: Linoleate + O(2) = (9Z,11E,13S)-13- hydroperoxyoctadeca-9,11-dienoate.
Cofactor: Name=Fe cation; Xref=ChEBI:CHEBI:24875; Evidence={ECO:0000255 PROSITE-ProRule:PRU00726}; Note=Binds 1 Fe cation per subunit. {ECO:0000255 PROSITE- ProRule:PRU00726};
Function: Plant lipoxygenases may be involved in a number of diverse aspects of plant physiology including growth and development, pest resistance, and senescence or responses to wounding. Catalyzes the hydroperoxidation of lipids containing a cis,cis-1,4-pentadiene structure (By similarity). 13S-lipoxygenase that can use linolenic acid as substrates. {ECO:0000255 PROSITE- ProRule:PRU00726, ECO:0000269 PubMed:18949503}.
Pathway: Lipid metabolism; oxylipin biosynthesis. {ECO:0000255 PROSITE-ProRule:PRU00726}.
Similarity: Belongs to the lipoxygenase family. {ECO:0000305}.
Similarity: Contains 1 lipoxygenase domain. {ECO:0000255 PROSITE- ProRule:PRU00726}.
Similarity: Contains 1 PLAT domain. {ECO:0000255 PROSITE- ProRule:PRU00152}.
Subcellular Location: Plastid, chloroplast {ECO:0000305}.
KEGG pathways: alpha-Linolenic acid metabolism; Linoleic acid metabolism
Reactome pathways: Synthesis of 12-eicosatetraenoic acid derivatives
GO function: iron ion binding (IEA); linoleate 13S-lipoxygenase activity (IDA)
GO process: jasmonic acid biosynthetic process (IMP); lipid oxidation (IDA); oxylipin biosynthetic process (IEA)
GO component: chloroplast (IDA); plasma membrane (IDA)
Domains: Lipase/lipooxygenase, PLAT/LH2; Lipoxygenase; Lipoxygenase, C-terminal; Lipoxygenase, conserved site; Lipoxygenase, domain 3; Lipoxygenase, iron binding site; Lipoxygenase, plant; PLAT/LH2 domain